Equation: thiamine + ATP = thiamine phosphate + ADP + H(+)
Participants:
- thiamine [thiamine(1+)]: CHEBI:18385; formula C12H17N4OS, charge 1; SMILES Cc1ncc(C[n+]2csc(CCO)c2C)c(N)n1
- ATP [ATP(4−)]: CHEBI:30616; formula C10H12N5O13P3, charge -4; SMILES Nc1ncnc2c1ncn2[C@@H]1O[C@H](COP(=O)([O-])OP(=O)([O-])OP(=O)([O-])[O-])[C@@H](O)[C@H]1O
- thiamine phosphate [thiamine(1+) monophosphate(2−)]: CHEBI:37575; formula C12H16N4O4PS, charge -1; SMILES Cc1ncc(C[n+]2csc(CCOP(=O)([O-])[O-])c2C)c(N)n1
- ADP [ADP(3−)]: CHEBI:456216; formula C10H12N5O10P2, charge -3; SMILES Nc1ncnc2c1ncn2[C@@H]1O[C@H](COP(=O)([O-])OP(=O)([O-])[O-])[C@@H](O)[C@H]1O
- H(+) [hydron]: CHEBI:15378; formula H, charge 1; SMILES [H+]
Reaction SMILES (left to right): CC1=NC=C(C[N+]2=CSC(CCO)=C2C)C(N)=N1.NC1=NC=NC2=C1N=CN2[C@@H]1O[C@H](COP(=O)([O-])OP(=O)([O-])OP(=O)([O-])[O-])[C@@H](O)[C@H]1O>>CC1=NC(N)=C(C[N+]2=CSC(CCOP(=O)([O-])[O-])=C2C)C=N1.NC1=NC=NC2=C1N=CN2[C@@H]1O[C@H](COP(=O)([O-])OP(=O)([O-])[O-])[C@@H](O)[C@H]1O.[H+]
Status: approved, chemically balanced.

Enzymes curated in Swiss-Prot (36 proteins, 36 organisms):
- Escherichia coli (strain K12): thiK (P75948; physiological direction left-to-right; experimental; PMID:15150256)
- Escherichia coli (strain ATCC 8739 / DSM 1576 / NBRC 3972 / NCIMB 8545 / WDCM 00012 / Crooks): thiK (B1IUF9; physiological direction left-to-right; by sequence model)
- Escherichia coli (strain K12 / DH10B): thiK (B1XA16; physiological direction left-to-right; by sequence model)
- Escherichia coli (strain K12 / MC4100 / BW2952): thiK (C4ZS46; physiological direction left-to-right; by sequence model)
- Escherichia coli (strain SMS-3-5 / SECEC): thiK (B1LI38; physiological direction left-to-right; by sequence model)
- Escherichia coli (strain UTI89 / UPEC): thiK (Q1RD48; physiological direction left-to-right; by sequence model)
- Escherichia coli O127:H6 (strain E2348/69 / EPEC): thiK (B7UPC2; physiological direction left-to-right; by sequence model)
- Escherichia coli O139:H28 (strain E24377A / ETEC): thiK (A7ZKL0; physiological direction left-to-right; by sequence model)
- Escherichia coli O157:H7: thiK (Q8X8G6; physiological direction left-to-right; by sequence model)
- Escherichia coli O157:H7 (strain EC4115 / EHEC): thiK (B5YVX5; physiological direction left-to-right; by sequence model)
- Escherichia coli O17:K52:H18 (strain UMN026 / ExPEC): thiK (B7NAY4; physiological direction left-to-right; by sequence model)
- Escherichia coli O1:K1 / APEC: thiK (A1AA00; physiological direction left-to-right; by sequence model)
- Escherichia coli O45:K1 (strain S88 / ExPEC): thiK (B7MJ93; physiological direction left-to-right; by sequence model)
- Escherichia coli O6:H1 (strain CFT073 / ATCC 700928 / UPEC): thiK (Q8FIN3; physiological direction left-to-right; by sequence model)
- Escherichia coli O6:K15:H31 (strain 536 / UPEC): thiK (Q0TIW8; physiological direction left-to-right; by sequence model)
- Escherichia coli O81 (strain ED1a): thiK (B7MTN6; physiological direction left-to-right; by sequence model)
- Escherichia coli O9:H4 (strain HS): thiK (A7ZZ64; physiological direction left-to-right; by sequence model)
- Salmonella agona (strain SL483): thiK (B5F8E6; physiological direction left-to-right; by sequence model)
- Salmonella choleraesuis (strain SC-B67): thiK (Q57QE7; physiological direction left-to-right; by sequence model)
- Salmonella dublin (strain CT_02021853): thiK (B5FK99; physiological direction left-to-right; by sequence model)
- Salmonella enteritidis PT4 (strain P125109): thiK (B5QXC8; physiological direction left-to-right; by sequence model)
- Salmonella gallinarum (strain 287/91 / NCTC 13346): thiK (B5RB94; physiological direction left-to-right; by sequence model)
- Salmonella heidelberg (strain SL476): thiK (B4TFI3; physiological direction left-to-right; by sequence model)
- Salmonella newport (strain SL254): thiK (B4T340; physiological direction left-to-right; by sequence model)
- Salmonella paratyphi A (strain AKU_12601): thiK (B5BAG8; physiological direction left-to-right; by sequence model)
- Salmonella paratyphi A (strain ATCC 9150 / SARB42): thiK (Q5PGS9; physiological direction left-to-right; by sequence model)
- Salmonella paratyphi B (strain ATCC BAA-1250 / SPB7): thiK (A9N5J7; physiological direction left-to-right; by sequence model)
- Salmonella paratyphi C (strain RKS4594): thiK (C0Q785; physiological direction left-to-right; by sequence model)
- Salmonella schwarzengrund (strain CVM19633): thiK (B4TTH8; physiological direction left-to-right; by sequence model)
- Salmonella typhi: thiK (Q8Z7I7; physiological direction left-to-right; by sequence model)
- Salmonella typhimurium (strain LT2 / SGSC1412 / ATCC 700720): thiK (Q8ZQ07; physiological direction left-to-right; by sequence model)
- Shigella boydii serotype 4 (strain Sb227): thiK (Q31ZG3; physiological direction left-to-right; by sequence model)
- Shigella dysenteriae serotype 1 (strain Sd197): thiK (Q32EW6; physiological direction left-to-right; by sequence model)
- Shigella flexneri: thiK (Q83LH9; physiological direction left-to-right; by sequence model)
- Shigella flexneri serotype 5b (strain 8401): thiK (Q0T5T0; physiological direction left-to-right; by sequence model)
- Shigella sonnei (strain Ss046): thiK (Q3Z311; physiological direction left-to-right; by sequence model)

Literature: PMID:15150256, PMID:4550803

Enzyme classification: EC 2.7.1.89, thiamine kinase
Gene Ontology function: GO:0019165 thiamine kinase activity
Cross-references: EcoCyc THIKIN-RXN; MetaCyc THIKIN-RXN; KEGG R02134
Rhea entry RHEA:12012.
